Synthesis and breakdown of proteins by amino acids
Effect of Intravenous Amino Acids on Protein Kinetics in Preterm     Infants. Satish C. Kalhan, et al. Curr Opin Clin Nutr Metab Care. ;10(1):69-74. PMC1764624, F1

Synthesis and breakdown of proteins by amino acids. The increased concentration of extracellular amino acids, via a plasma membrane signal or sensor, causes activation of mTOR which via eIF4E and p70S6K stimulates protein synthesis and suppresses protein breakdown by the autophagy/lysosome pathway. Amino acids, by stimulating insulin secretion, could also induce these changes via the Akt pathway. However, the stimulatory effect of amino acid administration on insulin secretion has not been consistently documented (see text for details).

Text mining of the figure suggests these Homo sapiens genes: IRS1, MTOR, EIF4E
